Pathway figure: Stress response pathways dysregulated with age and injury:
Paper: Synergistic effects of brain injury and aging: Common mechanisms of proteostatic dysfunction. Janani Saikumar, et al. Trends Neurosci. ;44(9):728-740. PMC8387351, F1
Candidate Homo sapiens genes, from OCR of the figure and alias matching: ATF6, HSR, ATF4

Caption: Three different stress pathways triggered by misfolded protein in neuronal and glial cells are illustrated – the heat shock response (HSR), the unfolded protein response (UPR), and the ubiquitin proteasome system (UPS). Therapeutic modulators of TBI are shown in red, indicating the pathways they affect. UPR: Misfolded proteins in the ER bind the stress-sensing chaperone, BiP, sequestering it away from PERK, IRE-1 and ATF-6 and activating them. PERK phosphorylates eIF2α leading to global repression of translation and increasing selective translation of ATF-4. IRE-1 triggers the unconventional cytoplasmic splicing of XBP-1, as well as activation of the JNK pathway. ATF-6 translocates to the Golgi apparatus and is processed to form the active transcription factor ATF-6s. Together, these mediators dictate the induction of pathways that attempt to restore normal cellular function by refolding or degrading misfolded proteins, and in the event of prolonged stress, activating apoptotic pathways. UPS: Misfolded proteins are tagged with a polyubiquitin chain and targeted to the cytoplasmic or nuclear proteasome for degradation. HSR: HSPs bind HSF and sequester it in an inactive monomeric form. During cellular stress, HSPs bind misfolded proteins, allowing HSF to trimerize, translocate to the nucleus and trigger the transcription of more HSPs. Abbreviations: BiP, Ig binding protein; PERK, PKR-like ER kinase; IRE-1, inositol requiring enzyme-1; ATF, activating transcription factor; eIF2α, eukaryotic initiation factor 2α; CHOP, C/EBP homologous protein; XBP-1, X-box binding protein-1; ER, endoplasmic reticulum; ERAD, ER associated degradation; JNK, Jun N-terminal kinase; Ub, ubiquitin; HSP, heat shock protein; HSF, heat shock factor.
